The current pathway of biotin synthesis in E
Biotin and Lipoic Acid: Synthesis, Attachment and Regulation. John E. Cronan. EcoSal Plus. ;6(1):10.1128/ecosalplus.ESP-0001-2012. PMC4233344, F2

The current pathway of biotin synthesis in E. coli.

Text mining of the figure suggests these Homo sapiens genes: MFAP1, ACSM3, NDUFAB1
